KRT1: pathway-derived functional interactions
Reactome functional interaction network. Organism: Homo sapiens.

KRT1 is acted on by [expression control] BCL3, NFKB1, RARB, SRF.
KRT1 is functionally linked, without direction, to [same complex, shared input] KRT10, KRT12, KRT13, KRT14, KRT15, KRT16, KRT17, KRT18, KRT19, KRT20, KRT23, KRT24, KRT25, KRT26, KRT27, KRT28, KRT31, KRT32, KRT33A, KRT33B, KRT34, KRT35, KRT36, KRT37, KRT38, KRT39, KRT40, KRT9.